EC 4.1.2.18: 2-dehydro-3-deoxy-L-pentonate aldolase

Other names: 2-dehydro-3-deoxy-L-pentonate glycolaldehyde-lyase; 2-keto-3-deoxy-L-arabonate aldolase; 2-keto-3-deoxy-L-pentonate aldolase
Class: Lyases (EC 4.-.-.-) > Carbon-carbon lyases (EC 4.1.-.-) > Aldehyde-lyases (EC 4.1.2.-)
Reaction catalysed:
- 2-dehydro-3-deoxy-L-arabinonate = glycolaldehyde + pyruvate
Rhea reactions: 2-dehydro-3-deoxy-L-arabinonate = glycolaldehyde + pyruvate (RHEA:18545)
